Reaction: tetradecanoate + 2-tetradecanoyl-sn-glycerol 3-phosphate = dimyristoyl phosphatidic acid + H2O
Not balanced or not checked.
Compounds:
- tetradecanoate (MNXM314; chebi:30807), C14H27O2, charge -1, SMILES CCCCCCCCCCCCCC(=O)[O-]
- 2-tetradecanoyl-sn-glycerol 3-phosphate (MNXM5491; biggM:2tdecg3p)
- dimyristoyl phosphatidic acid (MNXM737414; chebi:62085), C31H61O8P, charge 0, SMILES CCCCCCCCCCCCCC(=O)OCC(COP(=O)(O)O)OC(=O)CCCCCCCCCCCCC
- H2O (WATER; mnx:WATER), H2O, charge 0, SMILES [H]O[H]

The same reaction in each source database:
- BiGG: 2-tetradecanoyl-sn-glycerol 3-phosphate + Tetradecanoate (n-C14:0) = H2O H2O + 1,2-ditetradecanoyl-sn-glycerol 3-phosphate

Names: Phospholipase A1 (phosphatidate, n-C14:0) (periplasm); phospholipase A1
EC numbers: 3.1.1.32 (phospholipase A1)
Source identifiers: BiGG PLIPA1A140pp
MetaNetX MNXR102968
